(3R)-3,N5-dihydroxy-L-glutamine (cpd46876) in ModelSEED biochemistry

formula C5H10N2O5, charge 0, mass 178.144; SMILES [NH3+][C@H](C(=O)[O-])[C@H](O)CC(=O)NO; InChIKey IXLAGKVPAHEBIV-FONMRSAGSA-N

Synonyms: (2S,3R)-2-amino-3-hydroxy-4-(hydroxycarbamoyl)butanoate; (3R)-3-hydroxy-L-glutamine hydroxamate

MetaCyc CPD-23413

Formed in:
- NADPH + O2 + H+ + (3R)-3-hydroxy-L-glutamine => H2O + NADP + (3R)-3,N5-dihydroxy-L-glutamine (rxn60182)
Consumed in:
- (3R)-3,N5-dihydroxy-L-glutamine => H2O + Tricholomic acid (rxn59356)